Purine nucleotide biosynthesis in Salmonella paratyphi B (strain ATCC BAA-1250 / SPB7)

Class: Purine metabolism

Regulator: HTH-type transcriptional repressor PurR, gene purR (SPAB_01893), UniProt A9N0Y2
  Function: Is the main repressor of the genes involved in the de novo synthesis of purine nucleotides, regulating purB, purC, purEK, purF, purHD, purL, purMN and guaBA expression. PurR is allosterically activated to bind its cognate DNA by binding the purine corepressors, hypoxanthine or guanine, thereby effecting transcription repression.
